Regulated entity: ABCG5
Type: protein
Organism: Homo sapiens
Identifier: Q9H222
Protein name: ATP-binding cassette sub-family G member 5

Curated causal relations that act on it:
HNF4A (Hepatocyte nuclear factor 4-alpha) represses the expression of ABCG5 by transcriptional regulation (indirect).
  Evidence (PMID 21123766; Homo sapiens, enterocyte): these results indicate that HMG-CoAR inhibition with atorvastatin stimulates intestinal expression of NPC1L1 and PCSK9, increases cholesterol absorption, and reduces ABCG5/8 expression; these effects are mediated most likely by stimulation of the transcription factors SREBP-2 and HNF-4α.

SREBF2 (Sterol regulatory element-binding protein 2) represses the expression of ABCG5 by transcriptional regulation (indirect).
  Evidence (PMID 21123766; Homo sapiens): these results indicate that HMG-CoAR inhibition with atorvastatin stimulates intestinal expression of NPC1L1 and PCSK9, increases cholesterol absorption, and reduces ABCG5/8 expression; these effects are mediated most likely by stimulation of the transcription factors SREBP-2 and HNF-4α.